Possible Homo sapiens genes, matched automatically to the figure's text: COX5B, COX6B1, COX15, FOXC1, COX7A1, COX4I1, COX5A, COX6A1, COX6A2, COX4I2, COX7A2, COX8A, COX8C, COX17, COX6B2, COX11, COX7B, COX7B2, COX10

Caption: The COX-2 pathway plays a critical role in angiogenesis, inflammation and cancer (). The COX-2 metabolite of ARA, prostaglandin E2 (PGE2), is widely known to promote inflammation, neovascularization, primary tumor growth and metastasis. Increased expression of COX-2 has been observed in many tumor tissues. COX-2 inhibitors, including non-steroidal anti-inflammatory drugs (NSAIDs) and cyclooxygenase (COX)-2 selective inhibitors (coxibs), have been shown to reduce cancer risks, . However, the life-threatening cardiovascular risks as well as other adverse effects induced by long-term and high-dose use of these drugs have jeopardized their therapeutic applications, .
Paper: ω-3 polyunsaturated fatty acids-derived lipid metabolites on angiogenesis, inflammation and cancer. Weicang Wang, et al. Prostaglandins Other Lipid Mediat. ;0:13-20. PMC4306447, F1
Pathway figure: COX-2 pathway plays a critical role in angiogenesis, inflammation and cancer ()
